Reaction: L-asparagine,2-oxoglutarate:oxygen oxidoreductase (3-hydroxylating)
KEGG reaction R10446

Equation:
L-Asparagine + 2-Oxoglutarate + Oxygen <=> (2S,3S)-3-Hydroxyasparagine + Succinate + CO2

Compounds:
* Oxygen (C00007, O2)
* CO2 (C00011, CO2)
* 2-Oxoglutarate (C00026, C5H6O5)
* Succinate (C00042, C4H6O4)
* L-Asparagine (C00152, C4H8N2O3)
* (2S,3S)-3-Hydroxyasparagine (C20631, C4H8N2O4)

Substrate-product pairs:
* L-Asparagine / (2S,3S)-3-Hydroxyasparagine (RC01897)

Enzymes:
* L-asparagine hydroxylase (EC 1.14.11.39)

Cross-references:
* RHEA: 25775
